# (1'S,5'S)-hydroxyaverantin:NAD+ oxidoreductase
KEGG reaction R10310

Equation
(1'S,5'S)-5'-Hydroxyaverantin + NAD+ <=> 5'-Oxoaverantin + NADH + H+

Compounds
  NAD+ (C00003, C21H28N7O14P2)
  NADH (C00004, C21H29N7O14P2)
  H+ (C00080, H)
  (1'S,5'S)-5'-Hydroxyaverantin (C20500, C20H20O8)
  5'-Oxoaverantin (C20502, C20H18O8)

Substrate-product pairs
  NAD+ / NADH (RC00001)
  (1'S,5'S)-5'-Hydroxyaverantin / 5'-Oxoaverantin (RC00117)

Pathways
  Aflatoxin biosynthesis (map00254)
  Metabolic pathways (map01100)
  Biosynthesis of secondary metabolites (map01110)

Modules
  Aflatoxin biosynthesis, malonyl-CoA => aflatoxin B1 (M00937)

Enzymes
  5'-hydroxyaverantin dehydrogenase (EC 1.1.1.352)

Orthologs
  5'-hydroxyaverantin dehydrogenase (ADHA, K17652)

Cross-references
  RHEA: 35478
